Relations of Homo sapiens ZSCAN20 in Comparative Toxicogenomics Database, through Pathway Commons
This database curates links between chemicals and genes. Its gene-to-gene pairs are inferred by rule, often only because both genes are linked to the same chemical, so the cited papers may not show a direct effect.

ZSCAN20 has its expression controlled by NOG [PMID 27188386].
ZSCAN20 is affected by (-)-demecolcine [PMID 23649840]; 17beta-estradiol [PMID 20823114]; 2-palmitoylglycerol [PMID 37199045]; CGP 52608 [PMID 28238834]; FR900359 [PMID 37730182]; N(alpha)-methyl-L-tryptophan [PMID 31054353]; acrylamide [PMID 32763439]; amiodarone [PMID 19774075]; benzo[a]pyrene [PMID 27901495]; bisphenol A [PMID 36232920]; bucladesine [PMID 20823114]; copper(II) oxide [PMID 22077320]; dorsomorphin [PMID 27188386]; doxorubicin [PMID 29803840]; medroxyprogesterone acetate [PMID 20823114]; methyl methanesulfonate [PMID 23649840]; methylmercury chloride [PMID 28001369]; pentanal [PMID 26079696]; sunitinib [PMID 31533062]; valproic acid [PMID 23179753, 26272509, 27188386].
ZSCAN20 is in a complex with RORA.